ROS Detoxification in an unnamed organism
Subsystem of Thomas2014 - The effect of aspirin resistance on platelet metabolism (constraint-based modelling) (BioModels MODEL1401290000), a genome-scale metabolic model of an unnamed organism. It holds 6 reactions and 3 genes.

reaction | equation | compartment | EC | gene rule | PMID
HPETOX: 12-HPET oxidoreductase | 2 Reduced glutathione cytosol + 12-Hydroperoxyeicosa-5,8,10,14-tetraenoate cytosol ⇌ H2O cytosol + Oxidized glutathione cytosol + 12 hydroxy arachidonic acid cytosol | cytosol | - | - | -
LSOProd: Lumped superoxide production | O2 mitochondria + Ferrocytochrome C mitochondria → Superoxide anion mitochondria + Ferricytochrome c mitochondria | mitochondrion | - | - | -
SPODMm: superoxide dismutase | 2 H+ mitochondria + 2 Superoxide anion mitochondria → Hydrogen peroxide mitochondria + O2 mitochondria | mitochondrion | 1.15.1.1 | 6648 | -
CATm: catalase | 2 Hydrogen peroxide mitochondria → 2 H2O mitochondria + O2 mitochondria | mitochondrion | 1.11.1.21, 1.11.1.6 | 847 | -
SPODM: superoxide dismutase | 2 Superoxide anion cytosol + 2 H+ cytosol → Hydrogen peroxide cytosol + O2 cytosol | cytosol | 1.15.1.1 | 6647 | -
SPODMx: superoxide dismutase, peroxisome | 2 H+ peroxisome + 2 Superoxide anion peroxisome → O2 peroxisome + Hydrogen peroxide peroxisome | peroxisome | 1.15.1.1 | 6647 | -